Integrative analysis of transcriptome and metabolome reveal molecular mechanism of tolerance to salt stress in rice
Integrative analysis of transcriptome and metabolome reveal molecular mechanism of tolerance to salt stress in rice. Rui Deng, et al. BMC Plant Biol. 2025;25(NA). PMC11909974, F9

A biosynthetic pathway for the co-enrichment of valine, leucine and isoleucine by HD96-1 differential genes and differential metabolites under salt stress
